Target family: IP3 receptors
Class: ligand-gated ion channel

Members:
IP3R1: ITPR1 (inositol 1,4,5-trisphosphate receptor type 1)
IP3R2: ITPR2 (inositol 1,4,5-trisphosphate receptor type 2)
IP3R3: ITPR3 (inositol 1,4,5-trisphosphate receptor type 3)